isoquinoline 1-oxidoreductase
Rhea reaction RHEA:11588

Enzyme classification: EC 1.3.99.16, isoquinoline 1-oxidoreductase
Equation: isoquinoline + A + H2O = isoquinolin-1(2H)-one + AH2
Left side:
- isoquinoline: CHEBI:16092; formula C9H7N, charge 0; SMILES c1ccc2cnccc2c1
- A [hydrogen acceptor]: CHEBI:13193; formula R, charge 0; SMILES *
- H2O [water]: CHEBI:15377; formula H2O, charge 0; SMILES O
Right side:
- isoquinolin-1(2H)-one: CHEBI:18350; formula C9H7NO, charge 0; SMILES O=c1[nH]ccc2ccccc12
- AH2 [hydrogen donor]: CHEBI:17499; formula H2R, charge 0; SMILES [H]*[H]
Reaction SMILES (left to right): C1=CC2=C\C=C/C=C\2C=N1.*.[H]O[H]>>O=C1NC=CC2=C1C=CC=C2.[H]*[H]
Status: approved, chemically balanced.
Gene Ontology function: GO:0047121 isoquinoline 1-oxidoreductase activity
Cross-references: MetaCyc 1.3.99.16-RXN; KEGG R05151

Enzymes curated in Swiss-Prot (2 proteins, 1 organisms):
- Brevundimonas diminuta (Pseudomonas diminuta): iorA, Isoquinoline 1-oxidoreductase subunit alpha (Q51697); iorB, Isoquinoline 1-oxidoreductase subunit beta (Q51698)

Literature: PMID:7782304, PMID:8157655
